Ortholog: cysteine sulfinate desulfinase
KEGG ortholog K01766
Symbol: csdA
EC: 4.4.1.-

## Functional classification
* KEGG Orthology (KO) > Not Included in Pathway or Brite > Unclassified: metabolism > Enzymes with EC numbers

## Genes in model organisms
* Escherichia coli K-12 MG1655: csdA
* Pseudomonas aeruginosa PAO1: PA3667

## Cross-references
* COG: COG0520

## References
* Mihara H et al. Cysteine sulfinate desulfinase, a NIFS-like protein of Escherichia coli with selenocysteine lyase and cysteine desulfurase activities. Gene cloning, purification, and characterization of a novel pyridoxal enzyme. J Biol Chem 272:22417-24 (1997) PMID:9278392
